Reaction: H2O + Cholesterol-5beta,6beta-epoxide <-> 3beta,5alpha,6beta-Cholestanetriol (SABIO-RK)
Pathways: Terpenoid backbone biosynthesis
KEGG Reaction: R04792